Organism: Oryza sativa subsp. japonica (Rice)

Sub-pathway: GDP-L-fucose from GDP-alpha-D-mannose
Step 2 of 2: Putative GDP-L-fucose synthase 2, gene Os06g0652300, UniProt Q67WR5, EC 1.1.1.271
  GDP-beta-L-fucose + NADP(+) = GDP-4-dehydro-alpha-D-rhamnose + NADPH + H(+) [RHEA:18885]
  Function: Catalyzes the two-step NADP-dependent conversion of GDP-4-dehydro-6-deoxy-D-mannose to GDP-fucose, involving an epimerase and a reductase reaction.
Step 2 of 2: Probable GDP-L-fucose synthase 1, gene Os06g0652400, UniProt Q67WR2, EC 1.1.1.271
  GDP-beta-L-fucose + NADP(+) = GDP-4-dehydro-alpha-D-rhamnose + NADPH + H(+) [RHEA:18885]
  Function: Catalyzes the two-step NADP-dependent conversion of GDP-4-dehydro-6-deoxy-D-mannose to GDP-fucose, involving an epimerase and a reductase reaction.

Pathway: GDP-L-fucose biosynthesis via de novo pathway (nucleotide-sugar biosynthesis) in Oryza sativa subsp. japonica (Rice).
